Possible Homo sapiens genes, matched automatically to the figure's text: KEAP1, BAX, BCL2, IL6, TNF, MIF, NQO1

Caption: The molecular mechanisms by which astaxanthin regulates cellular responses to inflammation, apoptosis, and oxidative stress are summarized in this figure. Astaxanthin acts through multiple signaling routes, linking antioxidant, anti-apoptotic, and anti-inflammatory effects in the cell. On the right, astaxanthin activates nuclear factor erythroid 2-related factor 2 (Nrf2) by promoting its release from Kelch-like ECH-associated protein 1 (Keap1) or Kelch-like ECH-associated protein 2 (Keap2). Following release, nuclear factor erythroid 2-related factor 2 translocates to the nucleus where it binds to antioxidant response elements (ARE), initiating transcription of antioxidant genes such as heme oxygenase 1 (HO-1) and NAD(P)H quinone dehydrogenase 1 (NQO1), thereby counteracting oxidative stress. In the apoptosis pathway, astaxanthin modulates the BAX/Bcl2 mitochondrial balance to inhibit cytochrome c release and subsequent activation of apoptotic mediators such as caspase three and caspase nine. By suppressing cytochrome c release, astaxanthin prevents apoptotic cell death. Astaxanthin and heme oxygenase 1 also inhibit the phosphorylation and degradation of inhibitor of kappa B (IkB), thereby blocking the nuclear translocation of nuclear factor kappa-light-chain-enhancer of activated B cells components p65 and p50. This inhibition suppresses the expression of inflammatory mediators, including interleukin 6 (IL6), tumor necrosis factor alpha (TNF-alpha), macrophage migration inhibitory factor (MIF), and intercellular adhesion molecule 1 (ICAM1). The flow from inflammation to apoptosis and oxidative stress is depicted by arrows, highlighting the interplay between these processes. Yellow boxes represent processes or regulatory elements, while colored rectangles represent proteins or genes. Blue indicates inflammation, yellow indicates apoptosis, and pink indicates oxidative stress to provide visual distinction among pathways. AXT astaxanthin, Nrf2 nuclear factor erythroid 2-related factor 2, Keap1 Kelch-like ECH-associated protein 1,; Keap2 Kelch-like ECH-associated protein 2, ARE antioxidant response elements, HO-1 heme oxygenase 1, NQO1 NAD(P)H quinone dehydrogenase 1, IL6 interleukin 6, TNF-alpha tumor necrosis factor alpha, MIF macrophage migration inhibitory factor, ICAM1 intercellular adhesion molecule 1, IkB inhibitor of kappa B, p65 and p50 subunits of nuclear factor kappa-light-chain-enhancer of activated B cells, BAX and Bcl2 pro- and anti-apoptotic proteins
Paper: Food-grade nanostructured delivery systems for oral administration of astaxanthin: Bioprocessing strategies and therapeutic applications. Wangsheng Jiang, et al. NPJ Sci Food. 2026;10(NA). PMC12789450, F2
Pathway figure: Astaxanthin-mediated modulation of inflammation, apoptosis, and oxidative stress pathways
